# CD20 (membrane-spanning 4-domains, subfamily A, member 1)
Class: protein
Family: CD molecules
Genes: human MS4A1; mouse Ms4a1; rat Ms4a1

Ligands:
- Approved drug: divozilimab (antibody; human)
- Approved drug: epcoritamab (antibody, binding; human; PMID 31981978)
- Approved drug: glofitamab (antibody, binding; pEC50 8.3; human; PMID 29716920)
- Approved drug: ibritumomab tiuxetan (antibody, binding; human)
- Approved drug: mosunetuzumab (antibody, binding; human; PMID 25972002)
- Approved drug: obinutuzumab (antibody, binding; human; PMID 23537278, 21378274)
- Approved drug: ocrelizumab (antibody, binding, selective; pKd 9.1; human)
- Approved drug: odronextamab (antibody, binding; human; PMID 26659273)
- Approved drug: ofatumumab (antibody, binding; pKd 9.9; human)
- Approved drug: rituximab (antibody, binding; pKd 8.5; human; PMID 15102696)
- Approved drug: tositumomab (antibody, binding; human)
- Approved drug: ublituximab (antibody, binding; human; PMID 20975664)
- BsAb (CD89-CD20) (antibody, binding, selective; pKd 8.0; human; PMID 29296544)
- veltuzumab (antibody, binding; pKd 8.4; human; PMID 15102696)